One subsystem of OptFlux repository model Arabidopsis_core_model, a genome-scale metabolic model of Arabidopsis thaliana: 3 reactions and 7 genes.

- Adenosine triphosphate + Glutamate + Ammonia -> Adenosine diphosphate + H+, proton + Orthophosphate + Glutamine in the cytosol. Gln synthetase (EC 6.3.1.2), encoded by 8*(GSR 1 or GLN1.3 or GLN1;4 or GSR2).
- Adenosine triphosphate + Ammonia + Glutamate -> H+, proton + Adenosine diphosphate + Orthophosphate + Glutamine in the chloroplast. Gln synthetase (EC 6.3.1.2), encoded by 8*(GLN1.3 or GLN1;5 or GS2).
- Adenosine triphosphate + Ammonia + Glutamate -> H+, proton + Adenosine diphosphate + Orthophosphate + Glutamine in the mitochondrion. Gln synthetase (EC 6.3.1.2), encoded by 8*(GS2).

Genes: 8*, GSR 1, GLN1.3, GLN1;4, GSR2, GLN1;5, GS2

Subsystem: glutamine synthesis